MEDAG (Homo sapiens): relations recorded in Comparative Toxicogenomics Database
Pathway Commons computed the links between genes from records about chemicals. Many just mean that two genes share a chemical or a treatment in the cited papers.

MEDAG has its expression controlled by NOG [PMID 27188386]; TGFB1 [PMID 30165855].
MEDAG is affected by (-)-epigallocatechin 3-gallate [PMID 22079256]; 17beta-estradiol [PMID 30165855]; 2-palmitoylglycerol [PMID 37199045]; 8-Br-cAMP [PMID 20147733]; all-trans-retinoic acid [PMID 33167477]; benzo[a]pyrene [PMID 21839799, 22316170, 27901495, 32234424]; chromium(6+) [PMID 30690063]; diazinon [PMID 22964155]; dorsomorphin [PMID 27188386]; doxorubicin [PMID 29803840]; entinostat [PMID 26272509, 27188386]; nickel atom [PMID 24768652, 25583101]; nickel sulfate [PMID 22714537]; paracetamol [PMID 26690555]; permethrin [PMID 37047231]; potassium chromate [PMID 22079256, 22714537]; progesterone [PMID 21795739, 23012394]; silicon dioxide [PMID 23806026]; thimerosal [PMID 27188386]; triclosan [PMID 30510588]; valproic acid [PMID 24935251, 25979313].